Bordbar2011_HumanErythrocyte_MetabolicNetwork (BioModels MODEL1106080000): Glycolysis/Gluconeogenesis
Organism: Homo sapiens
15 reactions and 34 genes.

- Acetaldehyde + H2O + Nicotinamide adenine dinucleotide → Acetate + 2 H+ + Nicotinamide adenine dinucleotide - reduced in the cytoplasm. aldehyde dehydrogenase (acetaldehyde, NAD) (EC 1.2.1.3, 1.2.1.5), encoded by Aldh1a2.2 or Aldh3a1.1 or Aldh9a1.1 or Aldh1a1.1.
- D-Glycerate 2-phosphate ⇌ H2O + Phosphoenolpyruvate in the cytoplasm. enolase (EC 4.2.1.11), encoded by Eno1.1.
- ADP + H+ + Phosphoenolpyruvate → ATP + Pyruvate in the cytoplasm. pyruvate kinase (EC 2.7.1.40), encoded by Pkm2.1 or Pklr.2 or Pklr.1 or Pkm2.3 or Pkm2.2.
- L-Lactate + Nicotinamide adenine dinucleotide ⇌ H+ + Nicotinamide adenine dinucleotide - reduced + Pyruvate in the cytoplasm. L-lactate dehydrogenase (EC 1.1.1.27), encoded by Ldhb.1 or Ldha.1.
- ATP + D-Glucose → ADP + D-Glucose 6-phosphate + H+ in the cytoplasm. hexokinase (D-glucose:ATP) (EC 2.7.1.1, 2.7.1.2), encoded by Hk2.1 or Hk1.3 or Hk1.1 or Hk1.2 or Hk3.1 or Flj22761.1 or Hk1.4 or Hk1.5.
- D-Glucose 6-phosphate ⇌ D-Fructose 6-phosphate in the cytoplasm. glucose-6-phosphate isomerase (EC 5.3.1.9), encoded by Gpi.1.
- ATP + D-Fructose 6-phosphate → ADP + D-Fructose 1,6-bisphosphate + H+ in the cytoplasm. phosphofructokinase (EC 2.7.1.11), encoded by Pfkl.2 or Pfkm.1 or Pfkl.1.
- D-Fructose 1,6-bisphosphate ⇌ Dihydroxyacetone phosphate + Glyceraldehyde 3-phosphate in the cytoplasm. fructose-bisphosphate aldolase (EC 4.1.2.13), encoded by Aldoc.1 or Aldoa.2 or Aldoa.1 or Aldoa.3.
- Dihydroxyacetone phosphate ⇌ Glyceraldehyde 3-phosphate in the cytoplasm. triose-phosphate isomerase (EC 5.3.1.1), encoded by Tpi1.1.
- Glyceraldehyde 3-phosphate + Nicotinamide adenine dinucleotide + Phosphate ⇌ 3-Phospho-D-glyceroyl phosphate + H+ + Nicotinamide adenine dinucleotide - reduced in the cytoplasm. glyceraldehyde-3-phosphate dehydrogenase (EC 1.2.1.12, 1.2.1.59), encoded by Gapdh.1.
- 3-Phospho-D-glyceroyl phosphate ⇌ 2,3-Disphospho-D-glycerate + H+ in the cytoplasm. Diphosphoglyceromutase (EC 5.4.2.4), encoded by Bpgm.2 or Bpgm.1.
- 2,3-Disphospho-D-glycerate + H2O → 3-Phospho-D-glycerate + Phosphate in the cytoplasm. Diphosphoglycerate phosphatase, encoded by Bpgm.2 or Bpgm.1.
- 3-Phospho-D-glycerate + ATP ⇌ 3-Phospho-D-glyceroyl phosphate + ADP in the cytoplasm. phosphoglycerate kinase (EC 2.7.2.3), encoded by Pgk1.1.
- D-Glycerate 2-phosphate ⇌ 3-Phospho-D-glycerate in the cytoplasm. phosphoglycerate mutase (EC 5.4.2.1, 5.4.2.11, 5.4.2.12), encoded by Bpgm.1 or Bpgm.2.
- D-Glucose 1-phosphate ⇌ D-Glucose 6-phosphate in the cytoplasm. phosphoglucomutase (EC 5.4.2.2, 5.4.2.5, 5.4.2.8), encoded by PGM2.